EC 3.1.1.26: galactolipase

Class: Hydrolases (EC 3.-.-.-) > Acting on ester bonds (EC 3.1.-.-) > Carboxylic ester hydrolases (EC 3.1.1.-)
Reaction catalysed:
- a 1,2-diacyl-3-O-(beta-D-galactosyl)-sn-glycerol + 2 H2O = 3-beta-D-galactosyl-sn-glycerol + 2 a fatty acid + 2 H(+)
Rhea reactions: a 1,2-diacyl-3-O-(beta-D-galactosyl)-sn-glycerol + 2 H2O = 3-beta-D-galactosyl-sn-glycerol + 2 a fatty acid + 2 H(+) (RHEA:13189)
Comments:
- Also acts on 2,3-di-O-acyl-1-O-(6-O-alpha-D-galactosyl-beta-D-galactosyl)-D-glycerol, and phosphatidylcholine and other phospholipids.
Pathways recorded on its proteins:
- Glycerolipid metabolism; triacylglycerol degradation (7)
- Glycolipid metabolism (7)

Swiss-Prot proteins (11 in 8 organisms):
- Arabidopsis thaliana (Mouse-ear cress): DGL (Q9MA46), PLIP1 (Q7Y220), PLIP2 (F4HXL0), PLIP3 (Q940L4)
- Bos taurus (Bovine): PNLIPRP2 (A5PK46)
- Cavia porcellus (Guinea pig): PNLIPRP2 (P81139)
- Homo sapiens (Human): PNLIPRP2 (P54317)
- Mus musculus (Mouse): Pnliprp2 (P17892)
- Myocastor coypus (Coypu) (Mus coypus): PNLIPRP2 (Q64424)
- Rattus norvegicus (Rat): Pnliprp2 (P54318)
- Sus scrofa (Pig): PNLIPRP2 (D7EZN2)
